Automatic matches of the figure's words to Homo sapiens gene names (unchecked): ATM, ATR, BRD2, ZSCAN4, MDC1
Automatic matches of the figure's words to Mus musculus gene names (unchecked): Pot1a, Pot1b, Atm, Atr, Brd2, Mdc1

Caption: a, Overview of the DDR in response to TRF2 depletion in somatic cells. In response to uncapped telomeres, ATM kinase initiates DDR, leading to end-to-end fusions via the NHEJ pathway. b, POT1A, POT1B and BRD2ensure genomic stability in pluripotent mouse ES cells by inhibiting the activities of ATM and ATR kinases. As a result, mild DDR is not enough to cause end-to-end fusions. c, Increased expression of Zscan4—a cluster of two-cell-signature genes—might result in recombination-based telomere elongation. Alternatively, the ZSCAN4 -dependent inhibition of the ATM and ATR kinases at TRF2-depleted telomeres of ES cells ensures telomere stability.
Paper: TRF2-mediated telomere protection is dispensable in pluripotent stem cells. Marta Markiewicz-Potoczny, et al. Nature. ;589(7840):110-115. PMC9161009, F8
Pathway figure: The unique telomere protection mechanism in ES cells
